RHEA:12380: diaminobutyrate--pyruvate transaminase

Enzyme classification: EC 2.6.1.46, diaminobutyrate--pyruvate transaminase
Equation: L-2,4-diaminobutanoate + pyruvate = L-aspartate 4-semialdehyde + L-alanine
Left side:
- L-2,4-diaminobutanoate [L-2,4-diazaniumylbutyrate]: CHEBI:58761; formula C4H11N2O2, charge 1; SMILES [NH3+]CC[C@H]([NH3+])C(=O)[O-]
- pyruvate: CHEBI:15361; formula C3H3O3, charge -1; SMILES CC(=O)C(=O)[O-]
Right side:
- L-aspartate 4-semialdehyde [L-aspartic acid 4-semialdehyde zwitterion]: CHEBI:537519; formula C4H7NO3, charge 0; SMILES [NH3+][C@@H](CC=O)C(=O)[O-]
- L-alanine [L-alanine zwitterion]: CHEBI:57972; formula C3H7NO2, charge 0; SMILES C[C@H]([NH3+])C(=O)[O-]
Reaction SMILES (left to right): [NH3+]CC[C@H]([NH3+])C(=O)[O-].CC(=O)C(=O)[O-]>>[H]C(=O)C[C@H]([NH3+])C(=O)[O-].C[C@H]([NH3+])C(=O)[O-]
Status: approved, chemically balanced.
Gene Ontology function: GO:0047307 L-2,4-diaminobutyrate:pyruvate transaminase activity
Cross-references: MetaCyc 2.6.1.46-RXN; KEGG R02293

Literature: PMID:4390206
